Protein lipoylation via endogenous pathway in Aromatoleum aromaticum (strain DSM 19018 / LMG 30748 / EbN1) (Azoarcus sp. (strain EbN1))

Class: Protein modification

Sub-pathway: protein N(6)-(lipoyl)lysine from octanoyl-[acyl-carrier-protein]
Step 1 of 2: Octanoyltransferase, gene lipB (AZOSEA17190), UniProt Q5P4B9, EC 2.3.1.181
  octanoyl-[ACP] + L-lysyl-[protein] = N(6)-octanoyl-L-lysyl-[protein] + holo-[ACP] + H(+) [RHEA:17665]
  Location: Cytoplasm
  Evidence for the pathway: by sequence model
Step 2 of 2: Lipoyl synthase, gene lipA (AZOSEA17200), UniProt Q5P4B8, EC 2.8.1.8
  [[Fe-S] cluster scaffold protein carrying a second [4Fe-4S](2+) cluster] + N(6)-octanoyl-L-lysyl-[protein] + 2 oxidized [2Fe-2S]-[ferredoxin] + 2 S-adenosyl-L-methionine + 4 H(+) = [[Fe-S] cluster scaffold protein] + N(6)-[(R)-dihydrolipoyl]-L-lysyl-[protein] + 4 Fe(3+) + 2 hydrogen sulfide + 2 5'-deoxyadenosine + 2 L-methionine + 2 reduced [2Fe-2S]-[ferredoxin] [RHEA:16585]
  Cofactors: [4Fe-4S] cluster
  Location: Cytoplasm
  Evidence for the pathway: by sequence model
